Ligand: RIMS2
Organism: Homo sapiens
Protein name: Regulating synaptic membrane exocytosis protein 2

Receptors in cell-cell communication lists:
ABCA1 (Phospholipid-transporting ATPase ABCA1): listed by Baccin 2019 (via LIANA), CellTalkDB, Cellinker (via LIANA), EMBRACE (via LIANA), LIANA consensus, LRdb, OmniPath ligrecextra, Ramilowski 2015, iTALK; literature supported; PMID 16192289